age-related maculopathy susceptibility protein 2
KEGG ortholog K25179
Symbol: ARMS2

[Diseases]
  Age-related macular degeneration (H00821)

[Functional classification]
  KEGG Orthology (KO) > Not Included in Pathway or Brite > Unclassified: signaling and cellular processes > Signaling proteins

[Genes in model organisms]
  Homo sapiens (human): ARMS2

[References]
  Fritsche LG et al. Age-related macular degeneration is associated with an unstable ARMS2 (LOC387715) mRNA. Nat Genet 40:892-6 (2008) PMID:18511946
